The Glutamate–Glutamine (GABA) Cycle: Importance of Late Postnatal Development and Potential Reciprocal Interactions between Biosynthesis and Degradation
The Glutamate–Glutamine (GABA) Cycle: Importance of Late Postnatal Development and Potential Reciprocal Interactions between Biosynthesis and Degradation. Leif Hertz. Front Endocrinol (Lausanne). 2013;4:59. PMC3664331, F7

Proposed model for cytosolic–mitochondrial trafficking associated with astrocytic production of glutamine (pathway 1), its transfer to GABAergic neurons (without indication of any extracellular space, because astrocyte-to-neuron transfer is the only major function for extracellular glutamine), neuronal GABA formation via glutamate (without details), and extracellular release as transmitter GABA (pathway 2), with subsequent reuptake of GABA and oxidative metabolism in astrocytes (pathway 3), and connections between pathways 1 and 3 shown as pathway 4. Biosynthesis of glutamine is shown in brown and metabolic degradation of GABA in blue. GABA is suggested to enter the mitochondria in exchange with glutamate, although no such exchanger is presently known, and subsequently be transaminated to succinic-semialdehyde and oxidized to succinate. α-KG is initially used for the transamination, but later re-generated during metabolism of glutamate entering the mitochondria and metabolized as previously suggested for transmitter glutamate, with the mitochondrial malate extruder shown as a small purple oval. Redox shuttling and astrocytic release of glutamine and uptake of GABA are shown in black, and neuronal uptake of glutamine, followed by GABA formation and release in red. Reactions involving or resulting from transamination between aspartate and oxaloacetate (OAA) are shown in green. Note that (i) aralar activity is required not only for the initial production of each of two molecules of pyruvate (light blue oval in pathway 1), but also during the re-entry of glutamate into the TCA cycle and for the final entry of pyruvate into the mitochondria (light blue oval in pathway 3), (ii) all reactions are stoichiometrically accounted for, although only when GABA synthesis and oxidation are integrated. AGC1, aspartate/glutamate exchanger, aralar; α-KG, α-ketoglutarate; Glc, glucose; Pyr, pyruvate; OGC, malate/α-ketoglutarate exchanger.
